(18S)-hydroxy-(5Z,8Z,11Z,14Z,16E)-eicosapentaenoate (cpd37379) in ModelSEED biochemistry

formula C20H29O3, charge -1; SMILES CC[C@H](O)/C=C/C=C\C/C=C\C/C=C\C/C=C\CCCC(=O)[O-]; InChIKey LRWYBGFSVUBWMO-OKIFYYRFSA-M

Synonyms: (18S)-hydroxy-(5Z,8Z,11Z,14Z,16E)-icosapentaenoate; (5Z,8Z,11Z,14Z,16E,18S)-18-hydroxyicosa-5,8,11,14,16-pentaenoate; 18(S)-HEPE

MetaCyc CPD-24603; ChEBI 132083

Formed in:
- O2 + 2 H+ + Eicosapentaenoic acid + Donor-H2 <=> H2O + Sulfur-Acceptors + (18S)-hydroxy-(5Z,8Z,11Z,14Z,16E)-eicosapentaenoate (rxn52911)
Consumed in:
- O2 + (18S)-hydroxy-(5Z,8Z,11Z,14Z,16E)-eicosapentaenoate => (5S)-hydroperoxy-(18S)-hydroxy-(6E,8Z,11Z,14Z,16E)-eicosapentaenoate (rxn52912)